SynGO synapse annotation of Elavl2
GO-CAM causal activity model. Organism: Mus musculus.
Rationale: HuB (ELAVL2) was detected in MS in mouse and zebrafish (D. rerio; adult male and females) whole brain synaptosomal preparations.. Experimental description: M. musculus; 6-8-week-old 129 Strain
Gene products: Elavl2

Annotated activities:
1. activity of Elavl2 [cell fractionation, mass spectrometry: PMID 28252024]
   occurs in: synapse (part of brain) [PMID 28252024]